thiocyanate degradation II

Organisms with evidence: Thiobacillus thioparus, Homo sapiens, Acidianus sp. A1-3
Source: MetaCyc
The source copy stores no step order; order and directions below are inferred from shared metabolites.

Reactions in order:
1. H+ + thiocyanate + 2 H2O => carbonyl sulfide + ammonium + OH- (EC 3.5.5.8; RXN-1761)
   enzyme: thiocyanate hydrolase [Thiobacillus thioparus], encoded by scnA (O66187) + scnB (O66186) + scnC (O66188); cofactors: Co3+, 3-sulfino-L-alanine
2. carbonyl sulfide + H2O => CO2 + hydrogen sulfide (EC 3.13.1.7; RXN-1901)
   enzyme: carbonyl sulfide hydrolase [Thiobacillus thioparus], encoded by cos (H1AAP2); cofactors: Zn2+
   enzyme: carbonyl sulfide hydrolase [Homo sapiens], encoded by CA1 (P00915); located in extracellular space, cytoplasm
   enzyme: carbonyl sulfide hydrolase [Acidianus sp. A1-3], encoded by csh (G0WXL9); cofactors: Zn2+

Genes (6): scnA, scnB, scnC, cos, CA1, csh

Identifier: PWY-743
Synonyms: thiocyanate metabolism II; thiocyanate utilization II; carbonyl sulfide pathway
Pathway class: Thiocyanate Degradation
Expected taxonomic range: Bacteria
